Dsc3 (MGI:MGI:1194993)
Organism: Mus musculus
Type: Gene Ontology causal activity model

Annotated activities:
- Dsc3 acts causally upstream of or within in utero embryonic development [PMID 16418220]
Other statements:
- Dsc3 (located in cytoplasm (part of ovary; part of oocyte)) [PMID 16418220]
- Dsc3 (located in desmosome) [PMID 14673151]
- Dsc3 (located in extracellular region (part of trophectoderm)) [PMID 17015624]
- Dsc3 (located in plasma membrane (part of trophectodermal cell; part of trophectoderm)) [PMID 16418220]